Complex: Ubiquitin E3 ligase (CUL1, FBXO17, RBX1, SKP1)
Species: Homo sapiens
Database: CORUM
Description: A family of ubiquitin ligase subunits (FBXO2, FBXO6, FBXO17, FBXO27, and FBXO44) target glycoproteins through their attached glycans. Each family member has differing specificity for glycosylated substrates.
Functions: ubiquitin-dependent protein catabolic process; glycoprotein catabolic process; ERAD pathway
Cell line: COS7 cells
Purification: anti tag coimmunoprecipitation
Reference: PMID 18203720

Subunits (4):
- RBX1 (ring-box 1): E3 ubiquitin-protein ligase RBX1
- FBXO17 (F-box protein 17): F-box only protein 17
- SKP1 (S-phase kinase associated protein 1): S-phase kinase-associated protein 1
- CUL1 (cullin 1): Cullin-1
